# Ubiquitin E3 ligase (CUL3, KLHL3, WNK1)

Organism: Homo sapiens
Source: CORUM
Cell line: HeLa cells
Purification: coimmunoprecipitation
Reference: PMID 23387299

CUL3 assembles with BTB proteins (e.g. KLHL3) to form Cullin-RING E3 ubiquitin ligase complexes. The CUL3-KLHL3 E3 ligase complex regulates blood pressure via its ability to interact with and ubiquitylate WNK isoforms. The recombinant wild-type CUL3-KLHL3 E3 ligase complex, but not a disease-causing CUL3-KLHL3[R528H] mutant complex, ubiquitylated WNK1 in vitro. siRNA (small interfering RNA)-mediated knockdown of CUL3 increased WNK1 protein levels and kinase activity in HeLa cells. The KLHL3 interaction site in WNK1 could be mapped to a non-catalytic region (residues 479-667).

Subunits (3):
- CUL3 (cullin 3): Cullin-3
- KLHL3 (kelch like family member 3): Kelch-like protein 3
- WNK1 (WNK lysine deficient protein kinase 1): Serine/threonine-protein kinase WNK1

Synonyms: CUL3-KLHL3-WNK1 E3 ligase complex
Functions: ubiquitin-dependent protein catabolic process; cullin-RING ubiquitin ligase complex
Disease: The CUL3-KLHL3 E3 ligase complex is mutated in Gordon hypertension syndrome (= Pseudohypoaldosteronismtype II = PHAII).
